# C1x-C5x:*-O5x:C1x+C2x-C1x+C2x
KEGG reaction class RC03044 (atom-type changes at the reaction centre, the different atoms and the matched atoms)

Substrate-product pairs:
- Solavetivone / Vetispiradiene

Reactions:
- Vetispiradiene + 2 [Reduced NADPH---hemoprotein reductase] + 2 Oxygen <=> Solavetivone + 2 [Oxidized NADPH---hemoprotein reductase] + 3 H2O (R10073)

Orthologs:
- premnaspirodiene oxygenase [EC:1.14.14.151] (K15472)
